# ZntR regulon

Organism: Vibrio splendidus LGP32
Source: RegPrecise 3
Regulator type: Transcription factor
Regulation mode: activator
Size: 1 genes in 1 operons
Method: comparative genomics reconstruction; positions are relative to the first gene's start codon

Regulated operons:
Operon zntA
  Site: ACCTTGGAGTAGTCTCCAAGGT at -104 (score 6.4)
  zntA (VS_2083): Lead, cadmium, zinc and mercury transporting ATPase (EC 3.6.3.3) (EC 3.6.3.5)

Biological process: Zinc resistance
Effector: Zinc ion, (Zn2+)
Regulator family: MerR
Regulator locus tag: VS_2950
Regulog: ZntR - Vibrionales
